Regulator: BCL11A
Type: protein
Organism: Homo sapiens
Identifier: Q9H165
Protein name: BCL11 transcription factor A

Targets:
- BCL11A represses the expression of HBG1 by transcriptional regulation. PMID 20712774, PMID 29606353, PMID 20395365
- BCL11A represses the expression of HBG2 by transcriptional regulation. PMID 29606353, PMID 20712774, PMID 20395365